sema3gb (ZFIN:ZDB-GENE-050513-4)
GO-CAM causal activity model. Organism: Danio rerio.

Annotated activities:
- sema3gb acts causally upstream of or within neural crest cell migration [genetic interaction: PMID 15882579]